A glycan

Properties
  Mass: 1362.2 (Cer)
  Composition: (Gal)3 (Glc)1 (GlcNAc)2 (Neu5Gc)1 (Cer)1

The glycan described above: (Gal)3 (Glc)1 (GlcNAc)2 (Neu5Gc)1 (Cer)1
KEGG glycan G04619

Cross-references
  CCSD
  GlyTouCan: G19557PF
  JCGGDB: JCGG-STR006295
